Drug: Azintamide (INN)
KEGG drug D07485
Also called: Colerin (TN); Ora-Gallin purum

Properties
- Formula: C10H14ClN3OS
- Exact mass: 259.0546
- Mol weight: 259.76

Efficacy
- Choleretic

Cross-references
- CAS: 1830-32-6
- PubChem: 51091810
- LigandBox: D07485
- J-GLOBAL: J7.789E
